Reaction: 2-Oxocyclohexane-1-carbonyl-CoA + H2O <=> Pimeloyl-CoA
KEGG reaction R05592

Equation
2-Oxocyclohexane-1-carbonyl-CoA + H2O <=> Pimeloyl-CoA

Compounds
H2O (C00001, H2O)
Pimeloyl-CoA (C01063, C28H46N7O19P3S)
2-Oxocyclohexane-1-carbonyl-CoA (C09813, C28H44N7O18P3S)

Substrate-product pairs
Pimeloyl-CoA / 2-Oxocyclohexane-1-carbonyl-CoA (RC01429)

Pathways
Benzoate degradation (map00362)
Metabolic pathways (map01100)
Microbial metabolism in diverse environments (map01120)
Degradation of aromatic compounds (map01220)

Modules
Benzoate degradation, cyclohexanecarboxylic acid =>pimeloyl-CoA (M00540)

Enzymes
(EC 3.1.2.-)

Orthologs
2-ketocyclohexanecarboxyl-CoA hydrolase (badI, K07536)

Comment
BadI
